Organism: Acanthosepion pharaonis (Pharaoh cuttlefish) (Sepia pharaonis)

Member: Cytochrome c oxidase subunit 1, gene COI, UniProt Q957T2, EC 7.1.1.9
  4 Fe(II)-[cytochrome c] + O2 + 8 H(+)(in) => 4 Fe(III)-[cytochrome c] + 2 H2O + 4 H(+)(out) [RHEA:11436]
  Cofactors: heme, Cu cation
  Location: Mitochondrion inner membrane; Multi-pass membrane protein
  Function: Component of the cytochrome c oxidase, the last enzyme in the mitochondrial electron transport chain which drives oxidative phosphorylation. The respiratory chain contains 3 multisubunit complexes succinate dehydrogenase (complex II, CII), ubiquinol-cytochrome c oxidoreductase (cytochrome b-c1 complex, complex III, CIII) and cytochrome c oxidase (complex IV, CIV), that cooperate to transfer electrons derived from NADH and succinate to molecular oxygen, creating an electrochemical gradient over the inner membrane that drives transmembrane transport and the ATP synthase. Cytochrome c oxidase is the component of the respiratory chain that catalyzes the reduction of oxygen to water. Electrons originating from reduced cytochrome c in the intermembrane space (IMS) are transferred via the dinuclear copper A center (CU(A)) of subunit 2 and heme A of subunit 1 to the active site in subunit 1, a binuclear center (BNC) formed by heme A3 and copper B (CU(B)). The BNC reduces molecular oxygen to 2 water molecules using 4 electrons from cytochrome c in the IMS and 4 protons from the mitochondrial matrix.
  Evidence for the pathway: by similarity

Pathway: oxidative phosphorylation (energy metabolism) in Acanthosepion pharaonis (Pharaoh cuttlefish) (Sepia pharaonis).
